Insulin/IGF-1 Signaling, including Class II/III PI3Ks, Beta-Arrestin and SGK-1, Is Required in C. elegans to Maintain Pharyngeal Muscle Performance during Starvation
Insulin/IGF-1 Signaling, including Class II/III PI3Ks, β-Arrestin and SGK-1, Is Required in C. elegans to Maintain Pharyngeal Muscle Performance during Starvation. Donard S. Dwyer, et al. PLoS One. 2013;8(5):e63851. PMC3659082, F7

This scheme is discussed in the text. Although the neuron is depicted as close by to the pharyngeal muscle, in reality, the neuronal signal (e.g., insulin and/or neuropeptides) may act more like a neurohormone over a greater distance. The depiction of the DAF-2 receptor is intended to show different binding modes for insulin molecules (e.g., INS-1 vs. DAF-28). Signaling downstream of DAF-2 bifurcates into Path 1, mediated by PIKI-1 and ARR-1, and Path 2, the classical pathway mediated by AGE-1 and AKT-1. INS-?? refers to additional C. elegans insulins that participate in this response.

Automatic matches of the figure's words to Caenorhabditis elegans gene names (unchecked): R09B5.11, unc-2, cca-1, nca-2, unc-79, unc-80, unc-68, piki-1, unc-64, daf-2, ins-1, ins-18, daf-28, daf-18, vps-34, arr-1, pdk-1, age-1, akt-1, skn-1, daf-16
Automatic matches of the figure's words to Homo sapiens gene names (unchecked): CCA1, UNC79, PDK1, AKT1
